MNXR103023: Phospholipase A2 (18:1(9Z)/18:4(5Z,9Z,12Z,15Z))

Reaction: Coniferonic acid (18:4(5Z,9Z,12Z,15Z)) + 1-Acyl-sn-glycero-3-phosphoethanolamine (18:1(9Z)) = Phosphatidylethanolamine (18:1(9Z)/18:4(5Z,9Z,12Z,15Z)) + H2O
Not balanced or not checked.
Compounds:
- Coniferonic acid (18:4(5Z,9Z,12Z,15Z)) (MNXM145806; biggM:ca)
- 1-Acyl-sn-glycero-3-phosphoethanolamine (18:1(9Z)) (MNXM145880; biggM:1agpe1819Z)
- Phosphatidylethanolamine (18:1(9Z)/18:4(5Z,9Z,12Z,15Z)) (MNXM146216; biggM:pe1819Z1845Z9Z12Z15Z)
- H2O (WATER; mnx:WATER), H2O, charge 0, SMILES [H]O[H]

The same reaction in each source database:
- BiGG PLPSA21819Z1845Z9Z12Z15Z (Phospholipase A2 (18:1(9Z)/18:4(5Z,9Z,12Z,15Z))): 1-Acyl-sn-glycero-3-phosphoethanolamine (18:1(9Z)) + Coniferonic acid (18:4(5Z,9Z,12Z,15Z)) = H2O H2O + Phosphatidylethanolamine (18:1(9Z)/18:4(5Z,9Z,12Z,15Z))
- ModelSEED rxn35194 (phospholipase A2 (18:1(9Z)/18:4(5Z,9Z,12Z,15Z)); R_PLPSA21819Z1845Z9Z12Z15Z): H2O + phosphatidylethanolamine (18:1(9Z)/18:4(5Z,9Z,12Z,15Z)) = 1-Acyl-sn-glycero-3-phosphoethanolamine (18:1(9Z)) + coniferonic acid (18:4(5Z,9Z,12Z,15Z))
